Escherichia coli K-12 MG1655: enzymatic reactions outside pathways, EC 3.9

Source: EcoCyc

Reactions:
- GMP-N-ε-(N-α-acetyl lysine methyl ester) 5'-phosphoramidate + H2O => GMP + N-α-acetyl lysine methyl ester (EC 3.9.1; RXN0-4121)
   enzyme: purine nucleoside phosphoramidase, encoded by hinT (b1103); inhibited by TpGc (noncompetitive); Km adenosine 5'-indole-3-propionic adenylate 4.2 µM, tryptamine adenosine phosphoramidate monoester 5.2 µM; kcat adenosine 5'-indole-3-propionic adenylate 4 /s, tryptamine adenosine phosphoramidate monoester 4.5 /s; evidence: experimental, PMID 15703176, 17217311, 17939685, 20934431, 21754980. Note: Kinetic parameters for a number of substrates have been measured [PMID 17217311].
- H2O + creatine-phosphate => phosphate + creatine (EC 3.9.1.1; PHOSPHOAMIDASE-RXN; location: periplasmic space (sensu Gram-negative Bacteria))
   enzyme: creatine phosphate phosphoamidase, encoded by phoA (b0383); evidence: curator inference, PMID 13906598
